4-(N-Nitrosomethylamino)-1-(3-pyridyl)-1-butanone + Oxygen + NADPH + H+ <=> 4-Hydroxy-4-(methylnitrosoamino)-1-(3-pyridinyl)-1-butanone + H2O + NADP+
KEGG reaction R09423

Equation:
4-(N-Nitrosomethylamino)-1-(3-pyridyl)-1-butanone + Oxygen + NADPH + H+ <=> 4-Hydroxy-4-(methylnitrosoamino)-1-(3-pyridinyl)-1-butanone + H2O + NADP+

Compounds:
  H2O (C00001, H2O)
  NADPH (C00005, C21H30N7O17P3)
  NADP+ (C00006, C21H29N7O17P3)
  Oxygen (C00007, O2)
  H+ (C00080, H)
  4-(N-Nitrosomethylamino)-1-(3-pyridyl)-1-butanone (C16453, C10H13N3O2)
  4-Hydroxy-4-(methylnitrosoamino)-1-(3-pyridinyl)-1-butanone (C19566, C10H13N3O3)

Substrate-product pairs:
  NADPH / NADP+ (RC00001)
  4-(N-Nitrosomethylamino)-1-(3-pyridyl)-1-butanone / 4-Hydroxy-4-(methylnitrosoamino)-1-(3-pyridinyl)-1-butanone (RC02531)

Pathways:
  Metabolism of xenobiotics by cytochrome P450 (map00980)

Enzymes:
  unspecific monooxygenase (EC 1.14.14.1)
  (EC 1.14.14.-)

Orthologs:
  cytochrome P450 family 1 subfamily A1 (CYP1A1, K07408): human CYP1A1
  cytochrome P450 family 2 subfamily A6 (CYP2A6, K17683): human CYP2A6, CYP2A7
  cytochrome P450 family 2 subfamily A13 (CYP2A13, K17685): human CYP2A13
  cytochrome P450 family 3 subfamily A4 (CYP3A4, K17689): human CYP3A4

Comment:
  CYP2A6, CYP2A13, CYP1A1, CYP3A4
